2-amino-3,8-dimethylimidazo(4,5-f)quinoxaline
Mus musculus, Comparative Toxicogenomics Database, MeSH C036990

2-amino-3,8-dimethylimidazo(4,5-f)quinoxaline results in increased expression of mRNA:
- Cyp1a2 (PMID 23681119)

Interactions in context:
- ABCB1A protein affects the transport of 2-amino-3,8-dimethylimidazo(4,5-f)quinoxaline (PMID 18322075)
- ABCG2 protein affects the transport of 2-amino-3,8-dimethylimidazo(4,5-f)quinoxaline (PMID 18322075)
- [flumequine co-treated with 2-amino-3,8-dimethylimidazo(4,5-f)quinoxaline] results in increased expression of CCL2 mRNA (PMID 23681119)
- [flumequine co-treated with 2-amino-3,8-dimethylimidazo(4,5-f)quinoxaline] results in increased expression of CCL3 mRNA (PMID 23681119)
- [flumequine co-treated with 2-amino-3,8-dimethylimidazo(4,5-f)quinoxaline] results in increased expression of CCL4 mRNA (PMID 23681119)
- [flumequine co-treated with 2-amino-3,8-dimethylimidazo(4,5-f)quinoxaline] results in increased expression of CCL7 mRNA (PMID 23681119)
- [flumequine co-treated with 2-amino-3,8-dimethylimidazo(4,5-f)quinoxaline] results in increased expression of CCNA2 mRNA (PMID 23681119)
- [flumequine co-treated with 2-amino-3,8-dimethylimidazo(4,5-f)quinoxaline] results in increased expression of CCNB1 mRNA (PMID 23681119)
- [flumequine co-treated with 2-amino-3,8-dimethylimidazo(4,5-f)quinoxaline] results in increased expression of CCNB2 mRNA (PMID 23681119)
- [flumequine co-treated with 2-amino-3,8-dimethylimidazo(4,5-f)quinoxaline] results in increased expression of CCND1 mRNA (PMID 23681119)
- [flumequine co-treated with 2-amino-3,8-dimethylimidazo(4,5-f)quinoxaline] results in increased expression of CCNE1 mRNA (PMID 23681119)
- [flumequine co-treated with 2-amino-3,8-dimethylimidazo(4,5-f)quinoxaline] results in increased expression of CCR2 mRNA (PMID 23681119)
- [flumequine co-treated with 2-amino-3,8-dimethylimidazo(4,5-f)quinoxaline] results in increased expression of CCR7 mRNA (PMID 23681119)
- [flumequine co-treated with 2-amino-3,8-dimethylimidazo(4,5-f)quinoxaline] results in increased expression of CDK1 mRNA (PMID 23681119)
- [flumequine co-treated with 2-amino-3,8-dimethylimidazo(4,5-f)quinoxaline] results in increased expression of CHEK1 mRNA (PMID 23681119)
- [flumequine co-treated with 2-amino-3,8-dimethylimidazo(4,5-f)quinoxaline] results in increased expression of CYP1A1 mRNA (PMID 23681119)
- [flumequine co-treated with 2-amino-3,8-dimethylimidazo(4,5-f)quinoxaline] results in increased expression of CYP1A2 mRNA (PMID 23681119)
- [Phenobarbital co-treated with 2-amino-3,8-dimethylimidazo(4,5-f)quinoxaline] results in increased expression of CYP1A2 mRNA (PMID 23681119)
- [flumequine co-treated with 2-amino-3,8-dimethylimidazo(4,5-f)quinoxaline] results in increased expression of CYP2B10 mRNA (PMID 23681119)
- [flumequine co-treated with 2-amino-3,8-dimethylimidazo(4,5-f)quinoxaline] results in decreased expression of CYP7B1 mRNA (PMID 23681119)
- [flumequine co-treated with 2-amino-3,8-dimethylimidazo(4,5-f)quinoxaline] results in increased expression of EXO1 mRNA (PMID 23681119)
- [flumequine co-treated with 2-amino-3,8-dimethylimidazo(4,5-f)quinoxaline] results in increased expression of FOS mRNA (PMID 23681119)
- [flumequine co-treated with 2-amino-3,8-dimethylimidazo(4,5-f)quinoxaline] results in increased expression of IL1B mRNA (PMID 23681119)
- [flumequine co-treated with 2-amino-3,8-dimethylimidazo(4,5-f)quinoxaline] results in decreased expression of IL36B mRNA (PMID 23681119)
- [flumequine co-treated with 2-amino-3,8-dimethylimidazo(4,5-f)quinoxaline] results in increased expression of JUN mRNA (PMID 23681119)
- [Phenobarbital co-treated with 2-amino-3,8-dimethylimidazo(4,5-f)quinoxaline] results in decreased expression of NAT2 mRNA (PMID 23681119)
- [flumequine co-treated with 2-amino-3,8-dimethylimidazo(4,5-f)quinoxaline] results in increased expression of NFKB2 mRNA (PMID 23681119)
- [flumequine co-treated with 2-amino-3,8-dimethylimidazo(4,5-f)quinoxaline] results in increased expression of RAD18 mRNA (PMID 23681119)
- [flumequine co-treated with 2-amino-3,8-dimethylimidazo(4,5-f)quinoxaline] results in increased expression of RAD51 mRNA (PMID 23681119)
- [flumequine co-treated with 2-amino-3,8-dimethylimidazo(4,5-f)quinoxaline] results in increased expression of TNF mRNA (PMID 23681119)
- [flumequine co-treated with 2-amino-3,8-dimethylimidazo(4,5-f)quinoxaline] results in decreased expression of UGT2B1 mRNA (PMID 23681119)

Effects on cell and tissue processes:
- 2-amino-3,8-dimethylimidazo(4,5-f)quinoxaline results in decreased DNA repair, in Liver (PMID 23681119)
- flumequine promotes the reaction [2-amino-3,8-dimethylimidazo(4,5-f)quinoxaline results in decreased DNA repair], in Liver (PMID 23681119)
- [flumequine co-treated with 2-amino-3,8-dimethylimidazo(4,5-f)quinoxaline] affects positive regulation of interleukin-1 beta production, in Liver (PMID 23681119)
- [flumequine co-treated with 2-amino-3,8-dimethylimidazo(4,5-f)quinoxaline] affects positive regulation of tumor necrosis factor production, in Liver (PMID 23681119)
